Equation: trans,octa-cis-decaprenyl phosphate + UDP-N-acetyl-alpha-D-glucosamine = N-acetyl-alpha-D-glucosaminyl-1-diphospho-trans,octa-cis-decaprenol + UMP
Left side:
- trans,octa-cis-decaprenyl phosphate [trans,polycis-decaprenyl phosphate(2−)]: CHEBI:65079; formula C50H81O4P, charge -2; SMILES CC(C)=CCC/C(C)=C/CC/C(C)=C\CC/C(C)=C\CC/C(C)=C\CC/C(C)=C\CC/C(C)=C\CC/C(C)=C\CC/C(C)=C\CC/C(C)=C\COP(=O)([O-])[O-]
- UDP-N-acetyl-alpha-D-glucosamine [UDP-N-acetyl-α-D-glucosamine(2−)]: CHEBI:57705; formula C17H25N3O17P2, charge -2; SMILES CC(=O)N[C@H]1[C@@H](OP(=O)([O-])OP(=O)([O-])OC[C@H]2O[C@@H](n3ccc(=O)[nH]c3=O)[C@H](O)[C@@H]2O)O[C@H](CO)[C@@H](O)[C@@H]1O
Right side:
- N-acetyl-alpha-D-glucosaminyl-1-diphospho-trans,octa-cis-decaprenol [N-acetyl-α-D-glucosaminyl-1-diphospho-trans,polycis-decaprenol(2−)]: CHEBI:65080; formula C58H95NO12P2, charge -2; SMILES CC(=O)N[C@H]1[C@@H](OP(=O)([O-])OP(=O)([O-])OC/C=C(/C)CC/C=C(/C)CC/C=C(/C)CC/C=C(/C)CC/C=C(/C)CC/C=C(/C)CC/C=C(/C)CC/C=C(/C)CC/C=C(\C)CCC=C(C)C)O[C@H](CO)[C@@H](O)[C@@H]1O
- UMP [uridine 5'-monophosphate(2−)]: CHEBI:57865; formula C9H11N2O9P, charge -2; SMILES O=c1ccn([C@@H]2O[C@H](COP(=O)([O-])[O-])[C@@H](O)[C@H]2O)c(=O)[nH]1
Reaction SMILES (left to right): CC(C)=CCC/C(C)=C/CC/C(C)=C\CC/C(C)=C\CC/C(C)=C\CC/C(C)=C\CC/C(C)=C\CC/C(C)=C\CC/C(C)=C\CC/C(C)=C\COP(=O)([O-])[O-].CC(=O)N[C@H]1[C@@H](OP(=O)([O-])OP(=O)([O-])OC[C@H]2O[C@@H](N3C=CC(=O)NC3=O)[C@H](O)[C@@H]2O)O[C@H](CO)[C@@H](O)[C@@H]1O>>CC(=O)N[C@H]1[C@@H](OP(=O)([O-])OP(=O)([O-])OC/C=C(/C)CC/C=C(/C)CC/C=C(/C)CC/C=C(/C)CC/C=C(/C)CC/C=C(/C)CC/C=C(/C)CC/C=C(/C)CC/C=C(\C)CCC=C(C)C)O[C@H](CO)[C@@H](O)[C@@H]1O.O=C1C=CN([C@@H]2O[C@H](COP(=O)([O-])[O-])[C@@H](O)[C@H]2O)C(=O)N1
Status: approved, chemically balanced.

Enzymes curated in Swiss-Prot (4 proteins, 4 organisms):
- Mycobacterium tuberculosis (strain ATCC 25618 / H37Rv): wecA (P9WMW5; experimental; PMID:20637039)
- Mycolicibacterium smegmatis (strain ATCC 700084 / mc(2)155) (Mycobacterium smegmatis): wecA (A0R211; experimental; PMID:20637039)
- Mycobacterium leprae (strain TN): wecA (P45830)
- Mycobacterium tuberculosis (strain CDC 1551 / Oshkosh): wecA (P9WMW4)

Literature: PMID:20637039

Enzyme classification: EC 2.7.8.35, UDP-N-acetylglucosamine--decaprenyl-phosphate N-acetylglucosaminephosphotransferase
Cross-references: MetaCyc RXN-6380; KEGG R10137
Rhea entry RHEA:34071.
